ferroxidase
Rhea reaction RHEA:11148

Enzyme classification: EC 1.16.3.1, ferroxidase
Equation: 4 Fe(2+) + O2 + 4 H(+) = 4 Fe(3+) + 2 H2O
Participants:
- 4 x Fe(2+) [iron(2+)]: CHEBI:29033; formula Fe, charge 2; SMILES [Fe+2]
- 4 x H(+) [hydron]: CHEBI:15378; formula H, charge 1; SMILES [H+]
- O2 [dioxygen]: CHEBI:15379; formula O2, charge 0; SMILES O=O
- 4 x Fe(3+) [iron(3+)]: CHEBI:29034; formula Fe, charge 3; SMILES [Fe+3]
- 2 x H2O [water]: CHEBI:15377; formula H2O, charge 0; SMILES O
Reaction SMILES (left to right): [Fe+2].[Fe+2].[Fe+2].[Fe+2].O=O.[H+].[H+].[H+].[H+]>>[Fe+3].[Fe+3].[Fe+3].[Fe+3].[H]O[H].[H]O[H]
Status: approved, chemically balanced.
Gene Ontology function: GO:0004322 ferroxidase activity
Cross-references: Reactome R-HSA-1562603.2; Reactome R-HSA-1562604.2; Reactome R-HSA-917891.3; Reactome R-HSA-917933.3; EcoCyc RXN0-1483; MetaCyc RXN0-1483; KEGG R00078

Enzymes curated in Swiss-Prot (138 proteins, 85 organisms):
- Anopheles gambiae (African malaria mosquito): Multicopper oxidase 3 (A5YVV0; experimental; PMID:25701385); Lac2, Laccase 2 (Q58IU3; by similarity); Mco1, Multicopper oxidase 1 (Q7PS90; experimental; PMID:25701385)
- Bacillus thermotolerans (Quasibacillus thermotolerans): IMEF, Ferritin-like protein (A0A0F5HNH9; physiological direction left-to-right; experimental; PMID:31282860, PMID:31194509)
- Drosophila melanogaster (Fruit fly): stw, Laccase 2 (A1Z6F5; by similarity); Fer1HCH, Ferritin heavy chain (Q7KRU8; by sequence model); Mco1, Multicopper oxidase 1 (Q9VLC3; experimental; PMID:22847425, PMID:25701385); fh, Frataxin homolog, mitochondrial (Q9W385; experimental; PMID:18540637)
- Escherichia coli (strain K12): bfr, Bacterioferritin (P0ABD3; experimental; PMID:10769150, PMID:14636073, PMID:19705876)
- Haliangium ochraceum (strain DSM 14365 / JCM 11303 / SMP-2): fer, Encapsulated ferritin-like protein (D0LZ73; physiological direction left-to-right; experimental; PMID:30837306, PMID:35080974)
- Homo sapiens (Human): CP, Ceruloplasmin (P00450; physiological direction right-to-left; experimental; PMID:10481051, PMID:16150804, PMID:29183916, PMID:5912351); FTH1, Ferritin heavy chain (P02794; experimental; PMID:9003196); FXN, Frataxin, mitochondrial (Q16595; experimental; PMID:15641778); HEPHL1, Ferroxidase HEPHL1 (Q6MZM0; experimental; PMID:31125343); FTMT, Ferritin, mitochondrial (Q8N4E7; physiological direction left-to-right; experimental; PMID:11323407, PMID:15201052); HEPH, Hephaestin (Q9BQS7; physiological direction left-to-right; experimental; PMID:22961397)
- Manduca sexta (Tobacco hawkmoth) (Tobacco hornworm): Laccase 2 (Q8I8Y0; by similarity); Mco1, Multicopper oxidase 1 (Q8I8Y1; experimental; PMID:25701385)
- Mus musculus (Mouse): Fxn, Frataxin, mitochondrial (O35943; by similarity); Fth1, Ferritin heavy chain (P09528; by similarity); Hephl1, Ferroxidase HEPHL1 (Q3V1H3; by similarity); Cp, Ceruloplasmin (Q61147; physiological direction right-to-left; by similarity); Ftmt, Ferritin, mitochondrial (Q9D5H4; physiological direction left-to-right; experimental; PMID:15201052); Heph, Hephaestin (Q9Z0Z4; physiological direction left-to-right; experimental; PMID:14751926)
- Mycobacterium bovis (strain ATCC BAA-935 / AF2122/97): bfr, Bacterioferritin (P63698); hupB, DNA-binding protein HupB (Q9XB18; physiological direction left-to-right; experimental; PMID:21698192)
- Mycobacterium leprae (strain TN): hupB, DNA-binding protein HupB (O33125; physiological direction left-to-right; experimental; PMID:21698192); bfr, Bacterioferritin (P43315)
- Mycobacterium tuberculosis (strain ATCC 25618 / H37Rv): mmcO, Multicopper oxidase MmcO (I6WZK7; experimental; PMID:23772064); hupB, DNA-binding protein HupB (P9WMK7; physiological direction left-to-right; experimental; PMID:21698192); bfrB, Bacterioferritin BfrB (P9WNE5; physiological direction left-to-right; experimental; PMID:21494619, PMID:24855650); bfr, Bacterioferritin BfrA (P9WPQ9)
- Mycolicibacterium smegmatis (strain ATCC 700084 / mc(2)155) (Mycobacterium smegmatis): bfrB, Ferritin BfrB (A0R647); hup, DNA-binding protein HupB (Q9ZHC5; physiological direction left-to-right; experimental; PMID:21698192)
- Pseudomonas aeruginosa (strain ATCC 15692 / DSM 22644 / CIP 104116 / JCM 14847 / LMG 12228 / 1C / PRS 101 / PAO1): ftnA, Bacterial ferritin (Q9HWF9; physiological direction left-to-right and right-to-left; experimental; PMID:21574546); bfrB, Bacterioferritin BfrB (Q9HY79; physiological direction left-to-right and right-to-left; experimental; PMID:19575528, PMID:20067302, PMID:25640193, PMID:26368531, PMID:28318006)
- Pyrococcus furiosus (strain ATCC 43587 / DSM 3638 / JCM 8422 / Vc1): enc, Ferritin-like-encapsulin shell fusion protein (Q8U1L4; physiological direction left-to-right; experimental; PMID:30837306)
- Rhodospirillum rubrum (strain ATCC 11170 / ATH 1.1.1 / DSM 467 / LMG 4362 / NCIMB 8255 / S1): fer, Encapsulated ferritin-like protein (Q2RVS1; physiological direction left-to-right; experimental; PMID:27529188, PMID:30837306, PMID:32878987)
- Saccharomyces cerevisiae (strain ATCC 204508 / S288c) (Baker's yeast): FET3, Iron transport multicopper oxidase FET3 (P38993; physiological direction left-to-right; experimental; PMID:14623105, PMID:16230618); YFH1, Frataxin homolog, mitochondrial (Q07540; experimental; PMID:16371422)
- Trematomus bernacchii (Emerald rockcod) (Pseudotrematomus bernacchii): Ferritin, liver middle subunit (P85836; experimental; PMID:18625196); Ferritin, heavy subunit (P85838; experimental; PMID:18625196); Ferritin, spleen middle subunit (P85839; experimental; PMID:11895429, PMID:18625196)
- Trematomus newnesi (Dusky notothen): Ferritin, middle subunit (P85835; experimental; PMID:18625196); Ferritin, heavy subunit (P85837; experimental; PMID:18625196)
- Tribolium castaneum (Red flour beetle): Mco1, Multicopper oxidase 1 (Q49I37; experimental; PMID:25701385); Laccase 2 (Q49I41; experimental; PMID:25701385)
- Aedes aegypti (Yellowfever mosquito) (Culex aegypti): FERH, Ferritin heavy chain (P41822)
- Anas platyrhynchos (Mallard) (Anas boschas): FTH1, Ferritin heavy chain (P80145; by similarity)
- Anopheles sinensis (Mosquito): Lac2, Laccase 2 (A0A084WL27; by similarity)
- Apis mellifera (Honeybee): lac2, Laccase 2 (A0A7M7GPP7; by similarity)
- Aquarana catesbeiana (American bullfrog) (Rana catesbeiana): Ferritin, higher subunit (P07229); Ferritin, middle subunit (P07798)
- Arabidopsis thaliana (Mouse-ear cress): FER1, Ferritin-1, chloroplastic (Q39101; curator inference); FER3, Ferritin-3, chloroplastic (Q9LYN2); FER4, Ferritin-4, chloroplastic (Q9S756); FER2, Ferritin-2, chloroplastic (Q9SRL5); FH, Frataxin, mitochondrial (Q9ZR07)
- Azotobacter vinelandii: bfr, Bacterioferritin (P22759)
- Bombyx mori (Silk moth): Laccase2, Laccase 2 (A0A8R2QVC6; by similarity)
- Bos taurus (Bovine): FTH1, Ferritin heavy chain (O46414; by similarity); FXN, Frataxin, mitochondrial (Q05B87; by similarity); FTMT, Ferritin, mitochondrial (Q2YDI9; physiological direction left-to-right; by similarity)
- Brassica napus (Rape): LSC30, Ferritin-1, chloroplastic (Q96540)
- Brucella melitensis biotype 1 (strain ATCC 23456 / CCUG 17765 / NCTC 10094 / 16M): bfr, Bacterioferritin (P49944)
- Brucella suis biovar 1 (strain 1330): bfr, Bacterioferritin (Q8FW95)
- Caenorhabditis elegans: frh-1, Frataxin, mitochondrial (Q9TY03)
- Canis lupus familiaris (Dog) (Canis familiaris): FTH1, Ferritin heavy chain (Q95MP7; by similarity)
- Cricetulus griseus (Chinese hamster) (Cricetulus barabensis griseus): FTH1, Ferritin heavy chain (P29389; by similarity)
- Desulfovibrio desulfuricans (strain ATCC 27774 / DSM 6949 / MB): bfr, Bacterioferritin (Q93PP9)
- Dictyostelium discoideum (Social amoeba): fxn, Frataxin, mitochondrial (Q54C45)
- Echinococcus granulosus (Hydatid tapeworm): Ferritin heavy chain (O46119; by similarity)
- Equus caballus (Horse): FTH1, Ferritin heavy chain (Q8MIP0; by similarity)
- Escherichia coli O6:H1 (strain CFT073 / ATCC 700928 / UPEC): bfr, Bacterioferritin (P0ABD4)
- Felis catus (Cat) (Felis silvestris catus): FTH1, Ferritin heavy chain (Q2MHN2; by similarity)
- Gallus gallus (Chicken): FTH, Ferritin heavy chain (P08267; by similarity)
- Glycine max (Soybean) (Glycine hispida): Ferritin-1, chloroplastic (P19976); Ferritin-4, chloroplastic (Q948P5); Ferritin-3, chloroplastic (Q948P6); Ferritin-2, chloroplastic (Q94IC4)
- Helicoverpa armigera (Cotton bollworm) (Heliothis armigera): Mco1, Multicopper oxidase 1 (A0A0F7LJ96; by similarity)
- Leishmania donovani: LDBPK_251090, Frataxin-like protein, mitochondrial (I7HD01; by similarity)
- Lymnaea stagnalis (Great pond snail) (Helix stagnalis): Soma ferritin (P42577); Yolk ferritin (P42578)
- Macaca fascicularis (Crab-eating macaque) (Cynomolgus monkey): FXN, Frataxin, mitochondrial (Q8HXX9; by similarity)
- Malus baccata var. xiaojinensis (Apple) (Malus xiaojinensis): Ferritin, chloroplastic (Q94FY2)
- Megacopta punctatissima (Japanese common plataspid stinkbug): laccase2, Laccase 2 (E9RH11; by similarity)
- Monochamus alternatus (Japanese pine sawyer beetle): Laccase 2 (A7XQS2; by similarity)
- Mycobacterium avium: bfr, Bacterioferritin (P43314)
- Mycobacterium tuberculosis (strain ATCC 25177 / H37Ra): hupB, DNA-binding protein HupB (A5U6Z7; physiological direction left-to-right; by similarity)
- Mycobacterium tuberculosis (strain ATCC 35801 / TMC 107 / Erdman): bfrB, Ferritin BfrB (H8F1Z2)
- Mycobacterium tuberculosis (strain CDC 1551 / Oshkosh): hupB, DNA-binding protein HupB (P9WMK6; physiological direction left-to-right; by similarity); bfrB, Ferritin BfrB (P9WNE4); bfr, Bacterioferritin (P9WPQ8)
- Mycolicibacterium paratuberculosis (strain ATCC BAA-968 / K-10) (Mycobacterium paratuberculosis): bfr, Bacterioferritin (P45430)
- Neisseria gonorrhoeae: bfrA, Bacterial ferritin (P0A0R2; by similarity)
- Neisseria meningitidis serogroup A / serotype 4A (strain DSM 15465 / Z2491): bfrA, Bacterial ferritin (P56998; by similarity)
- Neisseria meningitidis serogroup B (strain ATCC BAA-335 / MC58): bfrA, Bacterial ferritin (P0A0R1; by similarity)
- Nicotiana tabacum (Common tobacco): FER2, Ferritin-2, chloroplastic (Q8H1T3); FER1, Ferritin-1, chloroplastic (Q8RX97)
- Nitrobacter winogradskyi (Nitrobacter agilis): bfr, Bacterioferritin (P13570)
- Nysius plebeius (Australian false chinch bug): laccase2, Laccase 2 (E9RH12; by similarity)
- Oryctolagus cuniculus (Rabbit): FTH1, Ferritin heavy chain (P25915; by similarity)
- Ovis aries (Sheep): FTH1, Ferritin heavy chain (P18685; by similarity); CP, Ceruloplasmin (Q9XT27; physiological direction right-to-left; by similarity)
- Pacifastacus leniusculus (Signal crayfish): Ferritin (Q26061)
- Papilio xuthus (Asian swallowtail butterfly): PxFerHCH, Ferritin heavy chain (I4DJ24; by sequence model)
- Paramagnetospirillum magnetotacticum (Aquaspirillum magnetotacticum): bfr2, Bacterial ferritin (O50171; by similarity)
- Phaseolus vulgaris (Kidney bean) (French bean): PFE, Ferritin, chloroplastic (P25699)
- Pisum sativum (Garden pea) (Lathyrus oleraceus): Ferritin-1, chloroplastic (P19975); Ferritin-2, chloroplastic (P83445)
- Pongo abelii (Sumatran orangutan) (Pongo pygmaeus abelii): FTH1, Ferritin heavy chain (Q5R8J7; by similarity)
- Pseudomonas putida (Arthrobacter siderocapsulatus): ftnA, Bacterial ferritin (P77930; by similarity)
- Rattus norvegicus (Rat): Fxn, Frataxin, mitochondrial (D3ZYW7; by similarity); Cp, Ceruloplasmin (P13635; physiological direction right-to-left; by similarity); Fth1, Ferritin heavy chain (P19132; by similarity); Heph, Hephaestin (Q920H8; physiological direction left-to-right; by similarity)
- Rhodobacter capsulatus (Rhodopseudomonas capsulata): bfr, Bacterioferritin (Q59738)
- Riptortus pedestris (Bean bug): laccase2, Laccase 2 (E9RH10; by similarity)
- Salmo salar (Atlantic salmon): Ferritin, heavy subunit (P49946); Ferritin, middle subunit (P49947)
- Salmonella typhimurium (strain LT2 / SGSC1412 / ATCC 700720): bfr, Bacterioferritin (O68926)
- Schistosoma mansoni (Blood fluke): SCM-1, Ferritin-1 heavy chain (P25319); SCM-2, Ferritin-2 heavy chain (P25320)
- Schizosaccharomyces pombe (strain 972 / ATCC 24843) (Fission yeast): SPCC1183.03c, Frataxin homolog, mitochondrial (O74831)
- Serratia marcescens: bfr, Bacterioferritin (O68935)
- Streptomyces coelicolor (strain ATCC BAA-471 / A3(2) / M145): bfr, Bacterioferritin (Q9S2N0)
- Sus scrofa (Pig): FTH1, Ferritin heavy chain (P19130; by similarity)
- Synechocystis sp. (strain ATCC 27184 / PCC 6803 / Kazusa): bfrA, Bacterial ferritin (P24602; by similarity)
- Trichoplusia ni (Cabbage looper): Fer1HCH, Ferritin heavy chain (A0A7E5WTY7; by sequence model)
- Trichosurus vulpecula (Brush-tailed possum): FTH1, Ferritin heavy chain (Q9XT73; by similarity)
- Vigna unguiculata (Cowpea): Ferritin-3, chloroplastic (O65100); PFE2, Ferritin-2, chloroplastic (Q41709)
- Xenopus laevis (African clawed frog): fth1-b, Ferritin heavy chain B (P17663; by similarity); fth1-a, Ferritin heavy chain A (P49948; by similarity); Ferritin heavy chain, oocyte isoform (Q7SXA6; by similarity)
- Zea mays (Maize): FER1, Ferritin-1, chloroplastic (P29036); FER2, Ferritin-2, chloroplastic (P29390)

Literature: PMID:16230618
